# MAP2K7
Organism: Homo sapiens

Complexes listed under this subunit:
MAP2K7 x3 [PDB; PDB:6yg1, PDB:6yg6, PDB:6yg7]